Curated chemical-gene interactions, Comparative Toxicogenomics Database
Organism: Rattus norvegicus

The compound results in increased expression of mRNA:
- Ggt5 (PMID 9374738)

Compound: isobutyl nitrite (MeSH C018086)
